Target: PAK2
Organism: Homo sapiens
Identifier: Q13177
Protein name: Serine/threonine-protein kinase PAK 2

Regulation collected from pathway and interaction resources:
- CDC42 (Cell division control protein 42 homolog) activates PAK2 [ACSN, BioGRID, HINT, HPRD, HuRI, IntAct, LMPID, Lit-BM-17, NCI-PID, SIGNOR, SPIKE, SignaLink3, Wang; PMID 10461188, 10559936, 10613909, 10934474, 11248548, 11340065, 11413130, 11950587, 15003621, 15020669, 18719708, 10320322, 17353931, 20696164, 32707033, 9535855, 9822598, 16204230, 20936779, 25416956, 32296183, 19628037, 8107774, 17145710, 23331499, 9823899]
- PAK2 (Serine/threonine-protein kinase PAK 2) activates PAK2 [HINT, HPRD, HPRD-phos, InnateDB, IntAct, Kinexus, PhosphoSite, SIGNOR, iPTMnet, phosphoELM; PMID 10075701, 12453877, 15908432, 16837009, 21555521, 7673144, 9786869, 16204230, 16964243, 18212344, 18669648, 18767875, 19413330, 19415658, 19651622, 19664994, 19664995, 20058876, 20068231, 20166139, 10880965, 20209159, 21098037, 29987050]
- RAC1 (Ras-related C3 botulinum toxin substrate 1) activates PAK2 [ACSN, HINT, HPRD, IntAct, Lit-BM-17, NCI-PID, SIGNOR, SPIKE, SignaLink3, Wang; PMID 10023776, 11152757, 11728826, 12480336, 16212495, 8805275, 8910277, 9744077, 19264842, 20696164, 22705156, 32707033, 9535855, 20936779, 19628037, 8107774, 23331499, 9823899]
- CASP3 (Caspase-3) activates PAK2 [Cui2007, ELM, HINT, HPRD, InnateDB, SPIKE, Wang; PMID 9171063, 16204230, 9786869, 11070003, 9712143]
- NCK1 (SH2/SH3 adapter protein NCK1) activates PAK2 [DOMINO, HINT, HPRD, HuRI, InnateDB, IntAct, Lit-BM-17, SPIKE, Wang; PMID 16374509, 11278553, 33961781, 11160719, 32296183]
- NCK2 (Cytoplasmic protein NCK2) activates PAK2 [HINT, HuRI, IntAct, Wang; PMID 33961781, 35271311, 32296183]
- ABL1 (Tyrosine-protein kinase ABL1) inhibits PAK2 [HPRD, SPIKE; PMID 11121037, 20841568]
- MYLK (Myosin light chain kinase, smooth muscle) acts on PAK2 [HPRD, InnateDB, PhosphoPoint; PMID 10748018, 2160950]
- PRKAA2 (5'-AMP-activated protein kinase catalytic subunit alpha-2) acts on PAK2 [HPRD, PhosphoSite, SIGNOR, iPTMnet; PMID 31969394, 22137581]
- SRC (Proto-oncogene tyrosine-protein kinase Src) activates PAK2 [DOMINO, HPRD, Kinexus, Lit-BM-17, PhosphoPoint, PhosphoSite, SIGNOR, SPIKE, Wang, iPTMnet, phosphoELM; PMID 16374509, 12215529]
- CASP8 (Caspase-8) activates PAK2 [SPIKE; PMID 16186808]
- CCNK+CDK12 complex activates PAK2 [SIGNOR; PMID 32483448]
- CDK12 (Cyclin-dependent kinase 12) activates PAK2 [PhosphoSite, REACH, SIGNOR, iPTMnet; PMID 32483448]
- HTT (Huntingtin) inhibits PAK2 [SPIKE; PMID 19240112]
- MAPK1 (Mitogen-activated protein kinase 1) acts on PAK2 [HPRD, PhosphoPoint; PMID 15031289]
- MAPK3 (Mitogen-activated protein kinase 3) acts on PAK2 [HPRD, PhosphoPoint; PMID 12226077]
- MKNK1 (MAP kinase-interacting serine/threonine-protein kinase 1) activates PAK2 [HPRD, PhosphoPoint, Wang; PMID 15234964]
- PPM1A (Protein phosphatase 1A) acts on PAK2 [DEPOD; PMID 18586681]
- PPM1F (Protein phosphatase 1F) inhibits PAK2 [SIGNOR; PMID 20016286]
- PRKAG2 (5'-AMP-activated protein kinase subunit gamma-2) acts on PAK2 [SIGNOR; PMID 22137581]
- PTPN1 (Tyrosine-protein phosphatase non-receptor type 1) acts on PAK2 [Kinexus; PMID 12215529]
- YES1 (Tyrosine-protein kinase Yes) activates PAK2 [DOMINO, HPRD, SPIKE, Wang; PMID 16374509]
- Signalling regulators without a cited paper, each activates PAK2: GNG12, HRAS, PRKCE, RAC2, RAC3, TGFB1 [Wang]
- AR (Androgen receptor) regulates transcription of PAK2 [HTRIdb; PMID 20610535]
- hsa-miR-140-3p targets the mRNA of PAK2 [miRTarBase; PMID 36740679]
- hsa-miR-224* targets the mRNA of PAK2 [ncRDeathDB; PMID 22989374]
- hsa-miR-224-5p targets the mRNA of PAK2 [miRTarBase, ncRDeathDB; PMID 22989374]
- hsa-miR-377-3p targets the mRNA of PAK2 [miRTarBase; PMID 34668101]
- Phosphorylation at Ser19 by PAK2 [HPRD, KEA, PhosphoSite, Reactome, SIGNOR; PMID 10075701]
- Phosphorylation at Ser20 by PAK2 [HPRD, KEA, PhosphoSite, RLIMS-P, Reactome, SIGNOR; PMID 10075701, 26412398]; PRKAA2 [HPRD, PhosphoSite, SIGNOR; PMID 22137581]; PRKAG2 [SIGNOR; PMID 22137581]; PRKAG1 [SIGNOR; PMID 22137581]; PRKAG3 [SIGNOR; PMID 22137581]; PRKAA1 [SIGNOR; PMID 22137581]; PRKAB1 [SIGNOR; PMID 22137581]; PRKAB2 [SIGNOR; PMID 22137581]
- Phosphorylation at Ser55 by PAK2 [HPRD, KEA, PhosphoSite, Reactome, SIGNOR; PMID 10075701]
- Phosphorylation at Tyr130 by SRC [HPRD, KEA, PhosphoSite, SIGNOR, phosphoELM; PMID 12215529]; PTPN1 [KEA; PMID 12215529]
- Phosphorylation at Thr134 by CCNK [PhosphoSite, REACH, SIGNOR; PMID 32483448]; CDK12 [PhosphoSite, REACH, SIGNOR; PMID 32483448]
- Phosphorylation at Ser141 by PAK2 [HPRD, KEA, PhosphoSite, RLIMS-P, SIGNOR, phosphoELM; PMID 10075701, 16204230, 16964243, 18212344, 18669648, 18767875, 19413330, 19415658, 19651622, 19664994, 19664995, 20058876, 20068231, 20166139]
- Phosphorylation at Thr169 by CCNK [PhosphoSite, REACH, SIGNOR; PMID 32483448]; CDK12 [PhosphoSite, REACH, SIGNOR; PMID 32483448]
- Phosphorylation at Ser192 by PAK2 [HPRD, KEA, PhosphoSite, Reactome, SIGNOR; PMID 10075701]
- Phosphorylation at Ser197 by PAK2 [HPRD, KEA, PhosphoSite, Reactome, SIGNOR; PMID 10075701, 18212344, 20068231]
- Phosphorylation at Thr402 by PAK2 [HPRD, KEA, PhosphoSite, RLIMS-P, Reactome, SIGNOR; PMID 16204230, 16837009, 20068231, 9786869, 10075701, 10880965, 12907671, 18176785, 20209159, 21098037, 9693111, 9836597]
- Binding partners, no direction known: DST [SPIKE; PMID 20936779]; EP300 [SPIKE; PMID 20936779]; FYN [DOMINO, HPRD, SPIKE; PMID 16374509]; GIT1 [HINT, IntAct, SPIKE; PMID 16787945, 17353931, 26496610, 32707033, 35271311, 17145710]; GIT2 [HINT, IntAct, SPIKE; PMID 17353931, 26496610, 35271311, 17145710]; GRB2 [DOMINO, HPRD, Lit-BM-17, SPIKE; PMID 16374509]; HCK [DOMINO, HPRD, Lit-BM-17, SPIKE; PMID 16374509]; LYN [DOMINO, HPRD, SPIKE; PMID 16374509]; MYO18A [SPIKE; PMID 19923322]; MYO18A [SPIKE; PMID 19923322]; RHOJ [HINT, HuRI, IntAct; PMID 33961781, 25416956, 32296183]; SH3PXD2A [DOMINO, HPRD, SPIKE; PMID 16374509]; SH3RF1 [DOMINO, HPRD; PMID 16374509]; SH3RF3 [DOMINO, HPRD, Lit-BM-17, SPIKE; PMID 16374509]; SORBS1 [DOMINO, HPRD, Lit-BM-17, SPIKE; PMID 16374509]; SORBS2 [DOMINO, HPRD, Lit-BM-17, SPIKE; PMID 16374509]; SORBS3 [DOMINO, HINT, HPRD, IntAct, Lit-BM-17, SPIKE; PMID 16374509, 21516116, 25416956]

Intercellular roles and location: intracellular, receptor
SignaLink pathways: Receptor tyrosine kinase; TGF